Organism: Pseudomonas aeruginosa PAO1
Source: PAMDB

Proteins:
vanillate O-demethylase oxidoreductase (vanB, PA4905); vanillate O-demethylase oxygenase subunit (vanA, PA4904)

Metabolites:
NAD+; H2O; vanillin; NADH; H+; tetrahydrofolate; vanillate; protocatechuate; 5-methyl-tetrahydrofolate

Pathway: vanillin and vanillate degradation I (PWY-7097)